erythrulose reductase
EC 1.1.1.162
Class: Oxidoreductases > Acting on the CH-OH group of donors > With NAD+ or NADP+ as acceptor
Systematic name: D-threitol:NADP+ oxidoreductase
Also called: D-erythrulose reductase; erythritol:NADP+ oxidoreductase

[Reaction]
- D-threitol + NADP+ = D-erythrulose + NADPH + H+

[Reactions in KEGG]
- D-Threitol + NADP+ <=> D-Erythrulose + NADPH + H+ (R08573)

[Substrates]
- D-threitol; NADP+

[Products]
- D-erythrulose; NADPH; H+

[Comment]
- NAD+ is also utilized, but more slowly.

[History]
- EC 1.1.1.162 created 1976

[References]
- Uehara K et al. Studies on D-tetrose metabolism. IV. Purification and some properties of D-erythrulose reductase from beef liver. J Biochem (Tokyo) 75:333-45 (1974) PMID:4152124
- Uehara K and Hosomi S. D-Erythrulose reductase from beef liver. Methods Enzymol 89 Pt D:232-7 (1982) PMID:6292658
